SynGO synapse annotation of Myo5a
GO-CAM causal activity model. Organism: Rattus norvegicus.
Rationale: Myosin Va shows a partial colocalization with GluR1 and GluR2 subunits in primary neuronal cultures (Fig. 2a,b).. Experimental description: Organotypic cultures of hippocampal slices were prepared from postnatal day 5-6 rats. 28/6/2017 Pim - Myo5A overexpression construct was of *mouse* origin: "The C-terminal sequences (globular tails) of mouse myosin Va (amino acids 1,473-1,880), rat myosin Vb (amino acids 1,436 to 1,846) and human myosin VI (amino acids 835 to 1,285) were cloned upstream of the coding sequence of enhanced GFP (Clontech)"
Gene products: Myo5a

Annotated activities:
1. activity of Myo5a [PMID 18311135]
   occurs in: postsynaptic actin cytoskeleton (part of Schaffer collateral - CA1 synapse) [PMID 18311135]
2. activity of Myo5a [PMID 18311135]
   occurs in: postsynaptic actin cytoskeleton (part of glutamatergic synapse (part of hippocampal formation)) [PMID 18311135]